EC 1.3.1.115: 3-oxocholoyl-CoA 4-desaturase (BRENDA)
Reaction: 7alpha,12alpha-dihydroxy-3-oxochol-24-oyl-CoA + NAD+ = 7alpha,12alpha-dihydroxy-3-oxochol-4-en-24-oyl-CoA + NADH + H+
Class: Oxidoreductases > Acting on the CH-CH group of donors > With NAD+ or NADP+ as acceptor
Synonyms: 3-oxo-DELTA4-cholenoic acid oxidoreductase, BaiCD
MetaCyc pathways: bile acid 7alpha-dehydroxylation

Protein in [Clostridium] scindens: baiCD (P19410) [Kang 2008]
Natural substrates and products in [Clostridium] scindens: 7alpha,12alpha-dihydroxy-3-oxochol-24-oyl-CoA + NAD+ -> 7alpha,12alpha-dihydroxy-3-oxochol-4-en-24-oyl-CoA + NADH + H+ [Kang 2008]; 7alpha,12alpha-dihydroxy-3-oxochol-24-oyl-CoA + NAD+ -> 7alpha,12alpha-dihydroxy-3-oxochol-4-en-24-oyl-CoA + NADH + H+ (the enzyme participates in the bile acid 7alpha-dehydroxylation pathway) [Kang 2008]; 7alpha-hydroxy-3-oxochol-24-oyl-CoA + NAD+ -> 7alpha-hydroxy-3-oxochol-4-en-24-oyl-CoA + NADH + H+ [Kang 2008]; 7alpha-hydroxy-3-oxochol-24-oyl-CoA + NAD+ -> 7alpha-hydroxy-3-oxochol-4-en-24-oyl-CoA + NADH + H+ (the enzyme participates in the bile acid 7alpha-dehydroxylation pathway) [Kang 2008]
Substrates and products in [Clostridium] scindens: 7alpha,12alpha-dihydroxy-3-oxochol-24-oyl-CoA + NAD+ -> 7alpha,12alpha-dihydroxy-3-oxochol-4-en-24-oyl-CoA + NADH + H+ (the enzyme catalyses the stereo-specific oxidation of its substrates and has no activity with the 7beta anomer) [Kang 2008]; 7alpha-hydroxy-3-oxochol-24-oyl-CoA + NAD+ -> 7alpha-hydroxy-3-oxochol-4-en-24-oyl-CoA + NADH + H+ (the enzyme catalyses the stereo-specific oxidation of its substrates and has no activity with the 7beta anomer) [Kang 2008]
Cofactors in [Clostridium] scindens: FAD [Kang 2008]
Function in [Clostridium] scindens: metabolism (the enzyme participates in the bile acid 7alpha-dehydroxylation pathway) [Kang 2008]
Subunits in [Clostridium] scindens: x * 70000, SDS-PAGE [Kang 2008]
pH optimum in [Clostridium] scindens: 6.8 (assay at) [Kang 2008]
Temperature optimum in [Clostridium] scindens: 25 °C (assay at) [Kang 2008]
Cloning in [Clostridium] scindens: expression in Escherichia coli [Kang 2008]
Names used in [Clostridium] scindens: 3-oxo-DELTA4-cholenoic acid oxidoreductase [Kang 2008]; BaiCD [Kang 2008]

Protein in [Clostridium] scindens VPI 12708: baiCD (P19410) [Kang 2008]
Natural substrates and products in [Clostridium] scindens VPI 12708: 7alpha,12alpha-dihydroxy-3-oxochol-24-oyl-CoA + NAD+ -> 7alpha,12alpha-dihydroxy-3-oxochol-4-en-24-oyl-CoA + NADH + H+ (the enzyme participates in the bile acid 7alpha-dehydroxylation pathway) [Kang 2008]; 7alpha-hydroxy-3-oxochol-24-oyl-CoA + NAD+ -> 7alpha-hydroxy-3-oxochol-4-en-24-oyl-CoA + NADH + H+ (the enzyme participates in the bile acid 7alpha-dehydroxylation pathway) [Kang 2008]
Substrates and products in [Clostridium] scindens VPI 12708: 7alpha,12alpha-dihydroxy-3-oxochol-24-oyl-CoA + NAD+ -> 7alpha,12alpha-dihydroxy-3-oxochol-4-en-24-oyl-CoA + NADH + H+ (the enzyme catalyses the stereo-specific oxidation of its substrates and has no activity with the 7beta anomer) [Kang 2008]; 7alpha-hydroxy-3-oxochol-24-oyl-CoA + NAD+ -> 7alpha-hydroxy-3-oxochol-4-en-24-oyl-CoA + NADH + H+ (the enzyme catalyses the stereo-specific oxidation of its substrates and has no activity with the 7beta anomer) [Kang 2008]

Protein in [Clostridium] scindens JCM 10418: studied in [Kang 2008]
Natural substrates and products in [Clostridium] scindens JCM 10418: 7alpha,12alpha-dihydroxy-3-oxochol-24-oyl-CoA + NAD+ -> 7alpha,12alpha-dihydroxy-3-oxochol-4-en-24-oyl-CoA + NADH + H+ [Kang 2008]; 7alpha-hydroxy-3-oxochol-24-oyl-CoA + NAD+ -> 7alpha-hydroxy-3-oxochol-4-en-24-oyl-CoA + NADH + H+ [Kang 2008]

References:
[Kang 2008] Kang, D.; Ridlon, J.; Moore II, D.; Barnes, S.; Hylemon, P. Clostridium scindens baiCD and baiH genes encode stereo-specific 7alpha/7beta-hydroxy-3-oxo-DELTA4-cholenoic acid oxidoreductases (2008), Biochim. Biophys. Acta, 1781, 16-25 .